Organism: Pseudomonas aeruginosa PAO1
Location: Cytoplasmic
General function: regulation of transcription, DNA-templated, nucleotide metabolic process, nucleoside metabolic process
Specific function: methyltransferase activity

Protein: transcriptional regulator PyrR uracil phosphoribosyltransferase PyrR (pyrR, PA0403)